Increase, Protein oxidation leads to Decrease, Coupling of oxidative phosphorylation
Key event relationship 3633, AOP-Wiki
Upstream event: Increase, Protein oxidation
Downstream event: Decrease, Coupling of oxidative phosphorylation

Taxa (evidence): humans (moderate), mammals (moderate), fish (moderate), crustaceans (moderate), green algae (moderate)
Life stages: All life stages (moderate)
Sex: Unspecific (moderate)

Part of:
- Increase in reactive oxygen species leading to growth inhibition via protein oxidation and decreased cell proliferation (AOP 332)
- Increase in reactive oxygen species leading to growth inhibition via protein oxidation and cell death (AOP 333)
- Excessive reactive oxygen species leading to growth inhibition via protein oxidation and cell injury/death (AOP 596)

Description:
This KER describes the relationship by which increased protein oxidation leads to decreased coupling of oxidative phosphorylation. Protein oxidation refers to oxidative modification of protein amino acid residues or protein-associated cofactors, including carbonylation, thiol oxidation, methionine oxidation, tyrosine nitration, protein-peroxide formation, glutathionylation, and adduction by reactive aldehydes generated during lipid peroxidation. When such modifications affect mitochondrial proteins involved in electron transport, proton pumping, substrate transport, ATP synthase function, or maintenance of the inner mitochondrial membrane potential, OXPHOS efficiency can decline.
The downstream KE, decreased coupling of OXPHOS, describes a reduction in the efficiency with which electron transport and protonmotive force are coupled to ATP synthesis. AOP-Wiki Event 1446 describes this KE as dissipation or impairment of the protonmotive force across the inner mitochondrial membrane, measurable through decreased mitochondrial membrane potential, increased proton leak, altered oxygen consumption, or reduced respiratory control (AOP-Wiki, 2026c). Protein oxidation can contribute to this KE by impairing respiratory chain complexes, phosphate or nucleotide transporters, ATP synthase, redox cofactors, or mitochondrial membrane-associated proteins. This KER therefore links molecular damage to proteins with a cellular bioenergetic consequence.
The relationship is not intended to imply that all protein oxidation is adverse or that all oxidized proteins impair OXPHOS. Many reversible thiol modifications participate in redox regulation. The KER is most applicable when protein oxidation is persistent, extensive, affects mitochondrial or bioenergetic proteins, or exceeds cellular repair, reduction, and proteolytic capacity.

Evidence collection:
Evidence for this KER was assembled from the ROS-growth AOP network literature review and data-mining workflow, targeted searches of the primary literature, AOP-Wiki records, and mechanistic reviews of protein oxidation and mitochondrial bioenergetics. The evidence-collection process followed the AOP-Wiki KER page template, including structured consideration of taxonomic, life-stage and sex applicability; KER description; evidence supporting the KER; modulating factors; quantitative understanding; domain of applicability; and references.
Search concepts included combinations of the terms "protein oxidation", "protein carbonylation", "oxidized mitochondrial proteins", "thiol oxidation", "glutathionylation", "protein nitration", "oxidative damage", "mitochondrial dysfunction", "oxidative phosphorylation", "OXPHOS", "respiration", "complex I", "electron transport chain", "mitochondrial membrane potential", "proton leak", "respiratory control ratio", "ATP synthase", "hypoxia-reoxygenation", "cadmium", "hydrogen peroxide", "aging", "Daphnia", "Chlamydomonas", "bivalve", "fish", and "mammalian cell". Searches prioritized studies that measured upstream protein oxidation and downstream mitochondrial coupling or respiration endpoints in the same biological system or provided strong mechanistic evidence that oxidation of specific mitochondrial proteins impairs respiratory function.
AOP-helpFinder and preliminary text-mining were used to identify co-occurrence of event-related terms, followed by overlap analysis to remove redundant records and exclude low-priority literature. Large language model-assisted screening was used as an auxiliary tool to extract candidate metadata, identify evidence type, and prioritize abstracts and full-text records. Final inclusion, interpretation, and weight-of-evidence judgments were made by manual expert review. Mechanistic reviews were used to support biological plausibility, while primary studies were prioritized for empirical evidence and concordance assessment.

Biological plausibility:
Biological plausibility of this KER is high. Proteins are major targets of oxidants because they are abundant, contain redox-active residues and cofactors, and often catalyze or participate in electron-transfer reactions. Reactive oxygen and nitrogen species, metal-catalyzed oxidants, lipid-derived aldehydes, and protein peroxides can modify cysteine, methionine, histidine, lysine, arginine, tyrosine and other residues, resulting in altered protein conformation, catalytic activity, complex assembly, stability, or degradation (Stadtman and Levine, 2003; Dalle-Donne et al., 2006; Davies, 2016).
Mitochondrial OXPHOS is particularly vulnerable to protein oxidation because it relies on multi-subunit protein complexes embedded in the inner mitochondrial membrane, iron-sulfur clusters, redox-active cofactors, substrate and nucleotide transporters, and maintenance of a protonmotive force. Oxidative modification of respiratory-chain subunits or transport proteins can reduce electron transfer, increase electron leak, impair proton pumping, alter substrate availability, or decrease membrane potential, thereby reducing coupling efficiency. Curtis et al. (2012) provided direct mechanistic evidence in 3T3-L1 adipocytes that increased carbonylation of mitochondrial proteins, including complex I-related proteins and transport proteins, was accompanied by decreased complex I activity, impaired respiration and reduced mitochondrial membrane potential. This provides a strong mechanistic bridge from the upstream KE to the downstream KE.
The relationship is also coherent with the broader OXPHOS AOP module. Decreased coupling of OXPHOS is a recognized measurable KE in AOP-Wiki and in the OECD-endorsed OXPHOS uncoupling leading to growth inhibition AOP. Although classical uncouplers act primarily through protonophoric mechanisms, oxidative damage to mitochondrial proteins provides an additional route to reduced coupling efficiency (AOP-Wiki, 2026c; OECD, 2022).

Empirical evidence:
Empirical support for this KER is moderate. The strongest empirical evidence comes from studies in which increased mitochondrial protein carbonylation or oxidative protein damage is measured together with reduced mitochondrial membrane potential, impaired respiration, decreased complex activity, or reduced coupling efficiency. However, many studies report either protein oxidation or mitochondrial dysfunction without measuring both KEs in a manner that allows complete temporal, dose-response and incidence concordance assessment.
Evidence type | Summary of evidence | References
Direct mechanistic evidence in mammalian cells | GSTA4-silenced 3T3-L1 adipocytes displayed elevated carbonylation of mitochondrial proteins, including NADH dehydrogenase 1 alpha subcomplexes and phosphate carrier protein. Elevated protein carbonylation was accompanied by diminished complex I activity, impaired respiration, increased superoxide production and reduced mitochondrial membrane potential. Knockdown of selected carbonylation targets reduced basal and maximal respiration. | Curtis et al., 2012
Association in invertebrate life-history and mitochondrial function | Short-lived Daphnia pulex clones showed reduced complex I activity, increased oxidative damage and altered expression of ROS-scavenging enzymes. This supports an association between oxidative damage to cellular components and impaired mitochondrial respiratory function, although it does not isolate protein oxidation as the sole cause. | Ukhueduan et al., 2022
Bivalve hypoxia-reoxygenation evidence | Hypoxia-reoxygenation stress in the oyster Crassostrea gigas induced mitochondrial proteome and phosphoproteome shifts together with altered bioenergetic responses. This supports environmental relevance of oxidative/proteomic stress coupled to mitochondrial bioenergetic impairment, but direct protein oxidation-to-OXPHOS causality is not fully resolved. | Sokolov et al., 2019
Fish oxidative stress and mitochondrial response | Acute cold exposure in zebrafish brain induced oxidative stress responses and changes in uncoupling-protein/antioxidant mechanisms; protein carbonylation increased rapidly in the time course. This supports temporal feasibility of oxidative protein damage in relation to mitochondrial stress responses but does not provide a fully quantitative KER model. | Tseng et al., 2011
Photosynthetic eukaryote evidence | Large-scale redox proteomics in Chlamydomonas reinhardtii identified extensive protein glutathionylation under oxidative conditions, showing broad susceptibility of cellular proteins to redox modification. Evidence directly linking these modifications to decreased mitochondrial coupling in the same study is limited. | Zaffagnini et al., 2012

Uncertainties and inconsistencies:
A key uncertainty is that protein oxidation is chemically diverse. Reversible thiol oxidation and glutathionylation can act as regulatory or protective modifications, whereas carbonylation, nitration, aggregation or irreversible oxidation are more likely to be associated with functional impairment. As a result, the biological consequence of the upstream KE depends strongly on the specific protein target, modification type, dose, duration and cellular context.
A second uncertainty is that decreased coupling of OXPHOS may result from multiple upstream mechanisms, including lipid peroxidation, direct chemical uncoupling, mitochondrial DNA damage, calcium dysregulation, permeability transition, complex inhibition, or changes in mitochondrial dynamics. Protein oxidation may be causal, contributory, or secondary to these other mechanisms. Empirical support is strongest when oxidative modification of mitochondrial proteins is measured together with respiratory endpoints, but such studies remain relatively limited across ecotoxicological species.
Temporal concordance may also be difficult to establish. Protein oxidation of susceptible residues can occur within minutes to hours, but detectable impairment of OXPHOS coupling may require accumulation of damage, modification of key targets, or failure of repair and proteolytic systems. Conversely, mitochondrial dysfunction can increase ROS production and promote further protein oxidation, creating a feedforward loop that complicates the assignment of a strictly unidirectional sequence.

Known modulating factors:
Modulating factor | Details | Influence on KER | Supporting evidence
Protein target and modification type | Carbonylation, nitration and irreversible oxidation of mitochondrial proteins are more likely to impair function than transient reversible thiol modifications. | Alters magnitude and probability of downstream OXPHOS impairment; oxidation of respiratory-chain subunits or transporters has higher expected impact. | Stadtman and Levine, 2003; Dalle-Donne et al., 2006; Davies, 2016; Curtis et al., 2012
Antioxidant and reductive repair capacity | Glutathione, thioredoxin, peroxiredoxins, methionine sulfoxide reductases and related systems can reverse or limit some oxidative protein modifications. | Higher antioxidant/repair capacity raises the threshold for downstream mitochondrial impairment. | Sies et al., 2017; Davies, 2016
Proteostasis capacity | Proteasomal and mitochondrial protein quality-control systems remove damaged proteins; reduced turnover permits accumulation. | Impaired proteostasis increases persistence of oxidized mitochondrial proteins and may increase downstream effect size. | Dalle-Donne et al., 2006; Davies, 2016
Mitochondrial abundance and energy demand | Cells with high mitochondrial density or high ATP demand may show stronger consequences of oxidation of OXPHOS proteins. | May increase sensitivity of downstream coupling endpoints to upstream protein oxidation. | Murphy, 2009; Nicholls and Ferguson, 2013
Exposure duration and intensity | Short transient oxidant pulses may cause reversible modification; persistent or high-intensity exposures can produce irreversible carbonylation and dysfunction. | Determines whether protein oxidation remains adaptive/regulatory or becomes damaging and functionally linked to OXPHOS impairment. | Davies, 2016; Curtis et al., 2012
Temperature, hypoxia-reoxygenation and oxygen availability | Environmental oxygen fluctuations and temperature stress affect ROS production, mitochondrial function and protein oxidation. | Can amplify oxidative modification and alter the timing and magnitude of downstream mitochondrial impairment. | Tseng et al., 2011; Sokolov et al., 2019

Quantitative understanding:
Quantitative understanding of this KER is low to moderate. The qualitative linkage between oxidative modification of mitochondrial proteins and impaired mitochondrial coupling is well supported, and individual studies provide quantitative data on protein carbonylation, complex I activity, oxygen consumption and mitochondrial membrane potential. However, there is currently no generalizable mathematical model that predicts the magnitude of decreased OXPHOS coupling from a given amount of total protein oxidation across taxa, tissues, stressors and measurement platforms.

Response-response relationship:
The response-response relationship is expected to be nonlinear and target-dependent. Total protein carbonyls or other bulk oxidation markers may correlate poorly with OXPHOS impairment if oxidation occurs mainly in proteins unrelated to mitochondrial respiration. Conversely, relatively small amounts of oxidation affecting key respiratory-chain subunits, ATP synthase, inner membrane transporters, or proteins required for maintenance of mitochondrial membrane potential may have substantial bioenergetic consequences. Curtis et al. (2012) provide a strong example of response-response evidence because elevated carbonylation of specific mitochondrial proteins was accompanied by reduced complex I activity, altered oxygen consumption and reduced membrane potential.

Time scale:
The time scale can range from minutes to days. Oxidation of susceptible mitochondrial protein residues may occur rapidly during an oxidant pulse, while measurable decreases in coupling efficiency may appear after sufficient oxidation of functionally important targets or after compensatory mechanisms are overwhelmed. In vivo studies of oxidative stress responses in fish show that protein oxidation can increase within hours under acute stress (Tseng et al., 2011), whereas environmentally relevant hypoxia-reoxygenation or chronic oxidative damage may alter mitochondrial proteome and function over longer time scales (Sokolov et al., 2019; Ukhueduan et al., 2022).

Feedback loops:
A biologically important feedforward loop may occur because impairment of mitochondrial OXPHOS can increase electron leak and ROS production, which can further oxidize mitochondrial proteins. This loop can amplify the KER once mitochondrial protein oxidation begins to impair electron transport or membrane coupling. Negative feedback or adaptive responses may include activation of antioxidant pathways, increased protein turnover, mitophagy, mitochondrial biogenesis, and metabolic compensation through glycolysis. These feedback mechanisms are expected to influence the threshold and persistence of the downstream KE but are not yet sufficiently quantified for general application.

Taxonomic applicability:
This KER is most applicable to aerobic eukaryotic cells and tissues in which mitochondria are important for ATP production and in which protein oxidation affects proteins involved in mitochondrial respiration, membrane potential, substrate transport or ATP synthesis. It is applicable across a broad range of taxa because the underlying chemistry of protein oxidation and the core architecture of OXPHOS are conserved. Applicability is strongest when the upstream KE is measured using specific protein oxidation endpoints, such as protein carbonyls, oxidized thiols, nitrated proteins, methionine oxidation, glutathionylation or redox proteomics, and when the downstream KE is measured using mechanistically informative mitochondrial endpoints such as membrane potential, oxygen consumption rate, respiratory control ratio, proton leak, ATP-linked respiration, or complex activity.
Confidence is lower when protein oxidation is measured only as a nonspecific bulk endpoint, when mitochondrial dysfunction is measured only as general cytotoxicity, or when the two KEs are not measured in the same biological system. The KER should also be interpreted cautiously under conditions where direct chemical uncoupling, lipid peroxidation, mitochondrial DNA damage, or generalized cell injury may be the dominant cause of decreased OXPHOS coupling.

References:
Almaida-Pagán PF, Lucas-Sánchez A, Tocher DR. 2014. Changes in mitochondrial membrane composition and oxidative status during rapid growth, maturation and aging in zebrafish, Danio rerio. Biochimica et Biophysica Acta - Molecular and Cell Biology of Lipids 1841(7):1003-1011. https://doi.org/10.1016/j.bbalip.2014.04.004.
AOP-Wiki. 2026a. Relationship 3633: Increase, Protein oxidation leads to Decrease, Coupling of OXPHOS. https://aopwiki.org/relationships/3633. Accessed 14 May 2026.
AOP-Wiki. 2026b. Event 1767: Increase, Protein oxidation. https://aopwiki.org/events/1767. Accessed 14 May 2026.
AOP-Wiki. 2026c. Event 1446: Decrease, Coupling of oxidative phosphorylation. https://aopwiki.org/events/1446. Accessed 14 May 2026.
Curtis JM, Hahn WS, Stone MD, Inda JJ, Droullard DJ, Kuzmicic JP, Donoghue MA, Long EK, Armien AG, Lavandero S, Arriaga E, Griffin TJ, Bernlohr DA. 2012. Protein carbonylation and adipocyte mitochondrial function. Journal of Biological Chemistry 287(39):32967-32980. https://doi.org/10.1074/jbc.M112.400663.
Dalle-Donne I, Aldini G, Carini M, Colombo R, Rossi R, Milzani A. 2006. Protein carbonylation, cellular dysfunction, and disease progression. Journal of Cellular and Molecular Medicine 10(2):389-406. https://doi.org/10.1111/j.1582-4934.2006.tb00407.x.
Davies MJ. 2016. Protein oxidation and peroxidation. Biochemical Journal 473(7):805-825. https://doi.org/10.1042/BJ20151227.
Murphy MP. 2009. How mitochondria produce reactive oxygen species. Biochemical Journal 417(1):1-13. https://doi.org/10.1042/BJ20081386.
Nicholls DG, Ferguson SJ. 2013. Bioenergetics 4. London: Academic Press.
OECD. 2022. Uncoupling of oxidative phosphorylation leading to growth inhibition via decreased cell proliferation. OECD Series on Adverse Outcome Pathways No. 28. Paris: OECD Publishing. https://doi.org/10.1787/f20867c1-en.
Perry SW, Norman JP, Barbieri J, Brown EB, Gelbard HA. 2011. Mitochondrial membrane potential probes and the proton gradient: a practical usage guide. BioTechniques 50(2):98-115. https://doi.org/10.2144/000113610.
Schieber M, Chandel NS. 2014. ROS function in redox signaling and oxidative stress. Current Biology 24(10):R453-R462. https://doi.org/10.1016/j.cub.2014.03.034.
Sies H, Berndt C, Jones DP. 2017. Oxidative stress. Annual Review of Biochemistry 86:715-748. https://doi.org/10.1146/annurev-biochem-061516-045037.
Sokolov EP, Markert S, Hinzke T, Hirschfeld C, Becher D, Ponsuksili S, Sokolova IM. 2019. Effects of hypoxia-reoxygenation stress on mitochondrial proteome and bioenergetics of the hypoxia-tolerant marine bivalve Crassostrea gigas. Journal of Proteomics 194:99-111. https://doi.org/10.1016/j.jprot.2018.12.009.
Stadtman ER, Levine RL. 2003. Free radical-mediated oxidation of free amino acids and amino acid residues in proteins. Amino Acids 25(3-4):207-218. https://doi.org/10.1007/s00726-003-0011-2.
Tseng YC, Chen RD, Lucassen M, Schmidt MM, Dringen R, Abele D, Hwang PP. 2011. Exploring uncoupling proteins and antioxidant mechanisms under acute cold exposure in brains of fish. PLoS ONE 6(3):e18180. https://doi.org/10.1371/journal.pone.0018180.
Ukhueduan B, Schumpert C, Kim E, Dudycha JL, Patel RC. 2022. Relationship between oxidative stress and lifespan in Daphnia pulex. Scientific Reports 12:2354. https://doi.org/10.1038/s41598-022-06279-4.
Zaffagnini M, Bedhomme M, Groni H, Marchand CH, Puppo C, Gontero B, Cassier-Chauvat C, Decottignies P, Lemaire SD. 2012. Glutathionylation in the photosynthetic model organism Chlamydomonas reinhardtii: a proteomic survey. Molecular & Cellular Proteomics 11(2):M111.014142. https://doi.org/10.1074/mcp.M111.014142.